A KEGG ortholog group

This ortholog is Roseolovirus alkaline exonuclease.
KEGG ortholog K27416
Symbol: U70
